MBOAT2 (Homo sapiens): relations recorded in HumanCyc
These relations were computed from reaction records, so a cited paper may support only one of the underlying steps.

MBOAT2 catalyses a step that follows the step catalysed by AGK; ENPP2 [PMID 14998370].
MBOAT2 catalyses a step that precedes the step catalysed by AACS [PMID 7061490, 12623130, 16243729, 16704971, 16864775, 17182612 and 8 more]; ABHD14B [PMID 31478652]; ACAA1 [PMID 6766863, 11330072]; ACAA2 [PMID 18371312]; ACAT1 [PMID 5725512, 17371050]; ACAT2 [PMID 15733928]; ACLY [PMID 1371749, 16243729, 16704971, 16864775, 17182612, 18195019 and 12 more]; ACSBG1 [PMID 10954726, 12975357, 16243729, 16371355, 16704971, 16864775 and 7 more]; ACSBG2 [PMID 10954726, 12975357, 16243729, 16371355, 16704971, 16864775 and 7 more]; ACSF3 [PMID 21846720]; ACSL1 [PMID 10548543, 16243729, 16704971, 16864775, 17182612, 17379924 and 7 more]; ACSL3 [PMID 10548543, 11889465, 12525535, 16243729, 16704971, 16864775 and 11 more]; ACSL6 [PMID 10548543, 15655248, 16243729, 16704971, 16864775, 17182612 and 8 more]; ACSM1 [PMID 10434065, 11470804]; ACSM3; ACSM4; ACSM5; ACSM6; ACSS1; ACSS2 [PMID 10843999, 16243729, 16704971, 16864775, 17182612, 18195019 and 5 more]; ACSS3; ALDH1B1; ALDH3A1; ALDH3B1; ALDH3B2.
MBOAT2 catalyses a step that precedes the step catalysed by ALDH6A1 [PMID 1527093, 10947204]; BCKDHA [PMID 2365818, 3718468, 9621512]; BCKDHB [PMID 2365818, 3718468, 9621512]; CPT1A [PMID 6361812, 8132483, 9691089, 14598172, 18175080, 20591710]; CPT1B [PMID 6361812, 8132483, 9344464, 14598172, 18175080, 20591710]; CPT1C [PMID 6361812, 8132483, 14598172, 18175080, 20591710]; CPT2 [PMID 1528846, 6361812, 8132483, 14598172, 18175080, 20591710]; DBT [PMID 2365818, 3718468, 9621512]; DHTKD1 [PMID 23141293]; DLD [PMID 2365818, 3718468, 9621512]; HADHB [PMID 7639525]; SCP2 [PMID 10706581]; SLC27A2 [PMID 10198260, 10479480, 10749848, 11980911, 16243729, 16704971 and 10 more]; SLC27A4 [PMID 15653672]; SLC27A5 [PMID 10479480, 10749848, 11980911, 16243729, 16704971, 16864775 and 7 more].